One subsystem of OptFlux repository model iCce806, a genome-scale metabolic model of an organism that the file does not name: 14 reactions and 17 genes.

1. homoserine dehydrogenase NADPH, EC 1.1.1.3
   L Homoserine + Nicotinamide adenine dinucleotide phosphate <=> H+ + Nicotinamide adenine dinucleotide phosphate reduced  (cytosol)
   Genes: cce_2359

2. homoserine_kinase, EC 2.7.1.39
   ATP + L Homoserine => ADP + H+ + O Phospho L homoserine  (cytosol)
   Genes: cce_0510

3. threonine_synthase, EC 4.2.3.1
   H2O + O Phospho L homoserine => Phosphate + L Threonine  (cytosol)
   Genes: (cce_2446) or (cce_1455)

4. L threonine dehydrogenase w AOBUTDs, EC 1.1.1.103
   Nicotinamide adenine dinucleotide + L Threonine => L 2 Amino 3 oxobutanoate + H+ + Nicotinamide adenine dinucleotide reduced  (cytosol)
   Genes: cce_0206

5. Threonyl tRNA synthetase, EC 6.1.1.3
   ATP + L Threonine + tRNAThr HOX => AMP + Diphosphate + L Threonyl tRNAThr  (cytosol)
   Genes: (cce_4835) or (cce_1495) or (cce_3947)

6. phosphoglycerate_dehydrogenase, EC 1.1.1.95
   3 Phospho D glycerate + Nicotinamide adenine dinucleotide <=> 3 Phosphohydroxypyruvate + H+ + Nicotinamide adenine dinucleotide reduced  (cytosol)
   Genes: cce_2134

7. phosphoserine_transaminase, EC 2.6.1.52
   3 Phosphohydroxypyruvate + L Glutamate => 2 Oxoglutarate + O Phospho L serine  (cytosol)

8. phosphoserine phosphatase L serine, EC 3.1.3.3
   H2O + O Phospho L serine => Phosphate + L Serine  (cytosol)

9. glycine_hydroxymethyltransferase, EC 2.1.2.1
   L Serine + 5 6 7 8 Tetrahydrofolate <=> Glycine + H2O + 5 10 Methylenetetrahydrofolate  (cytosol)
   Genes: cce_3951

10. Glycyl tRNA synthetase, EC 6.1.1.14
   ATP + Glycine + tRNAGly HOX => AMP + Glycyl tRNAGly + Diphosphate  (cytosol)
   Genes: cce_2992 and cce_3990

11. serine glyoxylate aminotransferase, EC 2.6.1.45
   Glyoxylate + L Serine <=> Glycine + Hydroxypyruvate  (cytosol)
   Genes: cce_2879

12. Seryl tRNA synthetase, EC 6.1.1.11
   ATP + L Serine + tRNASer HOX => AMP + Diphosphate + L Seryl tRNASer  (cytosol)
   Genes: cce_0927

13. serine pyruvate aminotransferase, EC 2.6.1.51
   Pyruvate + L Serine => L Alanine + Hydroxypyruvate  (cytosol)
   Genes: cce_2871

14. tryptophan synthase indoleglycerol phosphate, EC 4.2.1.20
   C 3 Indolyl glycerol 3 phosphate + L Serine => Glyceraldehyde 3 phosphate + H2O + L Tryptophan  (cytosol)
   Genes: cce_3134 and cce_2130

Genes: cce_3951, cce_2992, cce_3990, cce_2359, cce_0510, cce_2134, cce_0927, cce_2879, cce_2871, cce_0206, cce_2446, cce_1455, cce_4835, cce_1495, cce_3947, cce_3134, cce_2130

Subsystem: Glycine Serine and Threonine Metabolism